Drug: Elacridar hydrochloride (USAN)
KEGG drug D03968

## Properties
* Formula: C34H33N3O5. HCl
* Exact mass: 599.2187
* Mol weight: 600.10

## Efficacy
* Antineoplastic (adjunct), P-Glycoprotein inhibitor

## Targets
* ABCB1 (CD243)

## Pathways of the targets
* ABC transporters (hsa02010)

## Classification
* Target-based classification of drugs > Transporters > ABC transporters > ABCB (MDR/TAP) subfamily > ABCB1 (CD243)

## Cross-references
* CAS: 143851-98-3
* PubChem: 47205954
* LigandBox: D03968
